nafadotride
organism not stated, Comparative Toxicogenomics Database, MeSH C097285

Interactions in context:
- nafadotride binds to and results in decreased activity of DRD2 protein (PMID 11522464)
- nafadotride binds to and results in decreased activity of DRD3 protein (PMID 10432116, 11522464, 12740572)
